Pathway: LPS core biosynthesis
Organism: Chlamydophila psittaci (strain ATCC VR-125 / 6BC) (Chlamydia psittaci)

Class: Bacterial outer membrane biogenesis

Member: 3-deoxy-D-manno-octulosonic acid transferase, gene waaA (CPSIT_0652), UniProt F0T4D1, EC 2.4.99.12, 2.4.99.13, 2.4.99.14, 2.4.99.15
  lipid IVA (E. coli) + CMP-3-deoxy-beta-D-manno-octulosonate = alpha-Kdo-(2->6)-lipid IVA (E. coli) + CMP + H(+) [RHEA:28066] PMID:10951204, PMID:7744029
  alpha-Kdo-(2->6)-lipid IVA (E. coli) + CMP-3-deoxy-beta-D-manno-octulosonate = alpha-Kdo-(2->4)-alpha-Kdo-(2->6)-lipid IVA (E. coli) + CMP + H(+) [RHEA:28062] PMID:10951204, PMID:7744029
  alpha-Kdo-(2->4)-alpha-Kdo-(2->6)-lipid IVA (E. coli) + CMP-3-deoxy-beta-D-manno-octulosonate = alpha-Kdo-(2->8)-alpha-Kdo-(2->4)-alpha-Kdo-(2->6)-lipid IVA (E. coli) + CMP + H(+) [RHEA:28154] PMID:10951204, PMID:7744029
  alpha-Kdo-(2->8)-alpha-Kdo-(2->4)-alpha-Kdo-(2->6)-lipid IVA (E. coli) + CMP-3-deoxy-beta-D-manno-octulosonate = alpha-Kdo-(2->8)-[alpha-Kdo-(2->4)]-alpha-Kdo-(2->4)-alpha-Kdo-(2->6)-lipid IVA + CMP + H(+) [RHEA:28158] PMID:10951204, PMID:7744029
  Location: Cell inner membrane; Single-pass membrane protein; Cytoplasmic side
